Reaction: 3,4-dihydroxy-L-phenylalanine:oxygen oxidoreductase
KEGG reaction R00045

Equation
Oxygen + 2 3,4-Dihydroxy-L-phenylalanine <=> 2 Dopaquinone + 2 H2O

Compounds
* H2O (C00001, H2O)
* Oxygen (C00007, O2)
* 3,4-Dihydroxy-L-phenylalanine (C00355, C9H11NO4)
* Dopaquinone (C00822, C9H9NO4)

Substrate-product pairs
* 3,4-Dihydroxy-L-phenylalanine / Dopaquinone (RC00180)

Pathways
* Tyrosine metabolism (map00350)
* Metabolic pathways (map01100)

Enzymes
* catechol oxidase (EC 1.10.3.1)
* tyrosinase (EC 1.14.18.1)

Orthologs
* polyphenol oxidase (K00422)

Cross-references
* RHEA: 34290
